Category: Inositol monophosphatase
Organism: Homo sapiens
Source: UniProt family, family

Members (5):
1. BPNT1, BPNT2, IMPA1, IMPA2, INPP1